Claudin-19 (gene CLDN19, UniProt Q8N6F1, HMDBP07602, locus 1p34.2)

Organism: Homo sapiens
Location: Cell membrane; Multi-pass membrane protein; Cell junction; tight junction
General function: Involved in structural molecule activity
Specific function: Plays a major role in tight junction-specific obliteration of the intercellular space, through calcium- independent cell-adhesion activity
Domains: PMP22_Claudin (PF00822)

Associated metabolites
Calcium; Magnesium

Gene Ontology
Component: cell part; membrane; membrane part; plasma membrane part; cell junction; cell-cell junction; occluding junction; tight junction
Function: structural molecule activity

References
PMID 14702039, PMID 15489334, PMID 17033971